Pathway figure: Autoimmunity conferred by chs3-2D relies on CSA1, its adjacent TNL-encoding neighbour
Paper: Autoimmunity conferred by chs3-2D relies on CSA1, its adjacent TNL-encoding neighbour. Fang Xu, et al. Sci Rep. 2015;5:8792. PMC4350097, F6

Caption: The LIM domain was proposed to repress CHS3 activities in the absence of pathogens. SGT1b, which can form a chaperone complex with HSP90 and RAR1, is probably required for the proper assembly of CHS3 activation complex. CHS3 activation relies on its TNL neighbour CSA1, and this signaling pathway appears to primarily rely on SAG101 and EDS1-90.
